Curated chemical-gene interactions, Comparative Toxicogenomics Database
Organism: Rattus norvegicus

The compound results in increased activity of protein:
- Cyp1a1, Cyp1a2 (PMID 2315923)

The compound results in increased expression of protein:
- Cyp1a1, Cyp1a2 (PMID 2315923)

Compound: 3,4,3',4'-tetrachloroazoxybenzene (MeSH C013280)
